Automatic matches of the figure's words to Homo sapiens gene names (unchecked): MYD88, IRF3, TLR4, TLR3, TLR8, TLR7

Caption: Toll-Like Receptors (TLR) signaling pathway involved in RSV and hMPV-induced gene expression. Binding to viral protein at the cell surface (TLR 2/6 and 4) or viral RNA in intracellular compartments (TLR 3 and 7/8) leads to activation of NF-κB- and IRF-dependent gene expression by engaging the adaptors (MyD88 and/or TRIF). P indicates phosphorylation.
Paper: Host-Viral Interactions: Role of Pattern Recognition Receptors (PRRs) in Human Pneumovirus Infections. Deepthi Kolli, et al. Pathogens. 2013 Jun;2(2):232-263. PMC3826451, F2
Pathway figure: Toll-Like Receptors (TLR) signaling pathway involved in RSV and hMPV-induced gene expression
